LINC02814 (Homo sapiens): relations recorded in Comparative Toxicogenomics Database

LINC02814 is affected by sodium arsenite [PMID 34032870].